Increased, histomorphological alteration of testis leads to Impaired, Spermatogenesis
Key event relationship 3118, AOP-Wiki
Upstream event: Increased, histomorphological alteration of testis
Downstream event: Impaired, Spermatogenesis

Taxa (evidence): Murinae gen. sp. (high)
Life stages: Adult, reproductively mature (high), Adult (high)
Sex: Male (high)

Part of:
- Essential element imbalance leads to reproductive failure via oxidative stress (AOP 521)

Evidence collection:
This KER was identified as part of an Environmental Protection Agency effort to increase the impact of AOPs published in the peer-reviewed literature, but heretofore unrepresented in the AOP-Wiki, by facilitating their entry and update. The originating work for this AOP was da Silva, J., Goncalves, R. V., de Melo, F. C. S. A., Sarandy, M. M., & da Matta, S. L. P. (2021). Cadmium exposure and testis susceptibility: A systematic review in murine models. Biological Trace Element Research, 199(7), 2663-2676. This publication, and the work cited within, were used create and support this AOP and its respective KE and KER pages.
Evidence for the originating publication was assembled using Medline/PubMed and Scopus in September 2018. For all databases, the search filters were based on three complementary levels: (i) animals, (ii) testis, and (iii) cadmium and studies that didn't evaluate the Cd exposure in the testicular histomorphology of murine models were excluded.